Aclarubicin (USAN/INN)
KEGG drug D02756
Also called: Aclacinomycin A; ACM

[Properties]
  Formula: C42H53NO15
  Exact mass: 811.3415
  Mol weight: 811.87
  Source: Streptomyces galilaeus

[Efficacy]
  Antineoplastic, Topoisomerase inhibitor

[Targets]
  TOP1
  TOP2

[Interactions]
  Biosynthesis
  map01057  Biosynthesis of type II polyketide products

[Class]
  Antineoplastic
  DG01682  Anthracycline antineoplastic
  DG01529  Topoisomerase inhibitor

[Classification]
  Anatomical Therapeutic Chemical (ATC) classification > L ANTINEOPLASTIC AND IMMUNOMODULATING AGENTS > L01 ANTINEOPLASTIC AGENTS > L01D CYTOTOXIC ANTIBIOTICS AND RELATED SUBSTANCES > L01DB Anthracyclines and related substances > L01DB04 Aclarubicin
  Drug groups > Antineoplastic > DG01682  Anthracycline antineoplastic > DG00699  Aclarubicin
  Drug groups > Antineoplastic > DG01529  Topoisomerase inhibitor > DG00699  Aclarubicin
  Target-based classification of drugs > Enzymes > Isomerases (EC5) > DNA topoisomerase > TOP1
  Target-based classification of drugs > Enzymes > Isomerases (EC5) > DNA topoisomerase > TOP2

[Comment]
  Same as: C18638
  ATC code: L01DB04
  Chemical structure group: DG00699
  Product (DG00699): D01911<JP>

[Cross-references]
  CAS: 57576-44-0
  PubChem: 17396914
  LigandBox: D02756
  NIKKAJI: J14.540H
